Pathway: adenosylcobalamin biosynthesis
Organism: Rhodococcus erythropolis (Arthrobacter picolinophilus)

Class: Cofactor biosynthesis

Sub-pathway: cob(II)yrinate a,c-diamide from precorrin-2 (aerobic route)
Step 4 of 10: Precorrin-4 C(11)-methyltransferase, gene cobM, UniProt Q53138, EC 2.1.1.133
  precorrin-4 + S-adenosyl-L-methionine = precorrin-5 + S-adenosyl-L-homocysteine [RHEA:22012]
Step 6 of 10: Precorrin-6A reductase, gene cobK, UniProt Q53139, EC 1.3.1.54
  precorrin-6B + NADP(+) = precorrin-6A + NADPH + 2 H(+) [RHEA:23408]
